Quantitative proteomic analysis reveals the molecular mechanism of the Yesso scallop (Patinopecten yessoensis) in response to Polydora infection
Quantitative proteomic analysis reveals the molecular mechanism of the Yesso scallop (Patinopecten yessoensis) in response to Polydora infection. Hongyan Sun, et al. Comput Struct Biotechnol J. 2022;20:5966-5977. PMC9641012, F7

Phagocytosis pathway in the Yesso scallop in response to Polydora infection. The mRNA and protein expression levels of DEPs involved in phagocytosis are presented as means ± standard error (n = 3). Asterisks indicate significant differences (*p < 0.05, **p < 0.01). Red and green arrows indicate upregulation and downregulation in Polydora-infected scallops, respectively. (For interpretation of the references to colour in this figure legend, the reader is referred to the web version of this article.)

Text mining of the figure suggests these Homo sapiens genes: LPP, M6PR, BIN1, PAK1
